imo (ZFIN:ZDB-GENE-070117-1259)
GO-CAM causal activity model. Organism: Danio rerio.

Annotated activities:
- ZDB-GENE-070117-1259 acts causally upstream of or within male meiosis I [mutant phenotype: PMID 21594953]
- ZDB-GENE-070117-1259 acts causally upstream of or within meiotic recombination checkpoint signaling [mutant phenotype: PMID 21594953]